Organism: Wolinella succinogenes (strain ATCC 29543 / DSM 1740 / CCUG 13145 / JCM 31913 / LMG 7466 / NCTC 11488 / FDC 602W) (Vibrio succinogenes)

Sub-pathway: dUMP from dCTP (dUTP route)
Step 1 of 2: dCTP deaminase, gene dcd (WS1071), UniProt Q7M9A0, EC 3.5.4.13
  dCTP + H2O + H(+) = dUTP + NH4(+) [RHEA:22680]
  Function: Catalyzes the deamination of dCTP to dUTP.
  Evidence for the pathway: by sequence model
Step 2 of 2: Deoxyuridine 5'-triphosphate nucleotidohydrolase, gene dut (WS0800), UniProt Q7M9N1, EC 3.6.1.23
  dUTP + H2O = dUMP + diphosphate + H(+) [RHEA:10248]
  Cofactors: Mg(2+)
  Evidence for the pathway: by sequence model

Pathway: dUMP biosynthesis (pyrimidine metabolism) in Wolinella succinogenes (strain ATCC 29543 / DSM 1740 / CCUG 13145 / JCM 31913 / LMG 7466 / NCTC 11488 / FDC 602W) (Vibrio succinogenes).
